Possible Homo sapiens genes, matched automatically to the figure's text: JAK2, STAT3, PTK6, SRF

Paper: PMC7395694
Pathway figure: Model for miR-214 regulation upon CC cell progression
